Organism: Homo sapiens
Source: OmniPath curated transcription factor targets

Targets, with the resources that list them (1):
- KITLG (KIT ligand): KEGG

Transcription factor: IL4 (interleukin 4)
